Glycerophospholipid Metabolism in Escherichia coli ED1a (part 2 of 2)
Subsystem of iECED1_1282, a genome-scale metabolic model of Escherichia coli ED1a. It holds 246 reactions and 24 genes.

124. 2-acyl-glycerophospho-ethanolamine acyltransferase (n-C18:1)
   2-Acyl-sn-glycero-3-phosphoethanolamine (n-C18:1) + ATP + Octadecenoate (n-C18:1) => AMP + Phosphatidylethanolamine (dioctadec-11-enoyl, n-C18:1) + Diphosphate  (cytosol)
   Genes: aas [ECED1_3292]

125. 2-acyl-glycerophospho-glycerol acyltransferase (n-C18:1)
   2-Acyl-sn-glycero-3-phosphoglycerol (n-C18:1) + ATP + Octadecenoate (n-C18:1) => AMP + Phosphatidylglycerol (dioctadec-11-enoyl, n-C18:1) + Diphosphate  (cytosol)
   Genes: aas [ECED1_3292]

126. Aldose reductase (acetol)
   Acetol cytosol + H+ + NADH => (R)-Propane-1,2-diol + NAD+  (cytosol)
   Genes: gldA [ECED1_4651]

127. Glycerophosphodiester phosphodiesterase (Glycerophosphocholine), EC 3.1.4.46, 3.1.4.2
   Sn-Glycero-3-phosphocholine + H2O => Choline + Glycerol 3-phosphate + H+  (cytosol)
   Genes: ugpQ [ECED1_4122]

128. Glycerophosphodiester phosphodiesterase (Glycerophosphocholine), EC 3.1.4.46, 3.1.4.2
   Sn-Glycero-3-phosphocholine + H2O => Choline + Glycerol 3-phosphate + H+  (periplasm)
   Genes: glpQ [ECED1_2704]

129. Glycerophosphodiester phosphodiesterase (Glycerophosphoserine), EC 3.1.4.46
   Glycerophosphoserine + H2O => Glycerol 3-phosphate + H+ + L-Serine  (cytosol)
   Genes: ugpQ [ECED1_4122]

130. Glycerophosphodiester phosphodiesterase (Glycerophosphoserine), EC 3.1.4.46
   Glycerophosphoserine + H2O => Glycerol 3-phosphate + H+ + L-Serine  (periplasm)
   Genes: glpQ [ECED1_2704]

131. Glycerophosphodiester phosphodiesterase (Glycerophosphoinositol), EC 3.1.4.44
   Sn-Glycero-3-phospho-1-inositol + H2O => Glycerol 3-phosphate + H+ + Myo-Inositol  (cytosol)
   Genes: ugpQ [ECED1_4122]

132. Glycerophosphodiester phosphodiesterase (Glycerophosphoinositol), EC 3.1.4.44
   Sn-Glycero-3-phospho-1-inositol + H2O => Glycerol 3-phosphate + H+ + Myo-Inositol  (periplasm)
   Genes: glpQ [ECED1_2704]

133. Lysophospholipase L2 (2-acylglycerophosphotidate, n-C12:0), EC 3.1.1.5
   2-dodecanoyl-sn-glycerol 3-phosphate + H2O => Dodecanoate (n-C12:0) + Glycerol 3-phosphate + 2 H+  (cytosol)
   Genes: pldB [ECED1_4510]

134. Lysophospholipase L2 (2-acylglycerophosphotidate, n-C14:0), EC 3.1.1.5
   2-tetradecanoyl-sn-glycerol 3-phosphate + H2O => Glycerol 3-phosphate + 2 H+ + Tetradecanoate (n-C14:0)  (cytosol)
   Genes: pldB [ECED1_4510]

135. Lysophospholipase L2 (2-acylglycerophosphotidate, n-C14:1), EC 3.1.1.5
   2-tetradec-7-enoyl-sn-glycerol 3-phosphate + H2O => Glycerol 3-phosphate + 2 H+ + Tetradecenoate (n-C14:1)  (cytosol)
   Genes: pldB [ECED1_4510]

136. Lysophospholipase L2 (2-acylglycerophosphotidate, n-C16:0), EC 3.1.1.5
   2-hexadecanoyl-sn-glycerol 3-phosphate + H2O => Glycerol 3-phosphate + 2 H+ + Hexadecanoate (n-C16:0)  (cytosol)
   Genes: pldB [ECED1_4510]

137. Lysophospholipase L2 (2-acylglycerophosphotidate, n-C16:1)
   2-hexadec-9-enoyl-sn-glycerol 3-phosphate + H2O => Glycerol 3-phosphate + 2 H+ + Hexadecenoate (n-C16:1)  (cytosol)
   Genes: pldB [ECED1_4510]

138. Lysophospholipase L2 (2-acylglycerophosphotidate, n-C18:0), EC 3.1.1.5
   2-octadecanoyl-sn-glycerol 3-phosphate + H2O => Glycerol 3-phosphate + 2 H+ + Octadecanoate (n-C18:0)  (cytosol)
   Genes: pldB [ECED1_4510]

139. Lysophospholipase L2 (2-acylglycerophosphotidate, n-C18:1)
   2-octadec-11-enoyl-sn-glycerol 3-phosphate + H2O => Glycerol 3-phosphate + 2 H+ + Octadecenoate (n-C18:1)  (cytosol)
   Genes: pldB [ECED1_4510]

140. Phospholipase A1 (phosphatidylethanolamine, n-C12:0) (periplasm)
   H2O + Phosphatidylethanolamine (didodecanoyl, n-C12:0) => 2-Acyl-sn-glycero-3-phosphoethanolamine (n-C12:0) + Dodecanoate (n-C12:0) + H+  (periplasm)
   Genes: pldA [ECED1_4506]

141. Phospholipase A1 (phosphatidylethanolamine, n-C14:0) (periplasm)
   H2O + Phosphatidylethanolamine (ditetradecanoyl, n-C14:0) => 2-Acyl-sn-glycero-3-phosphoethanolamine (n-C14:0) + H+ + Tetradecanoate (n-C14:0)  (periplasm)
   Genes: pldA [ECED1_4506]

142. Phospholipase A1 (phosphatidylethanolamine, n-C14:1) (periplasm)
   H2O + Phosphatidylethanolamine (ditetradec-7-enoyl, n-C14:1) => 2-Acyl-sn-glycero-3-phosphoethanolamine (n-C14:1) + H+ + Tetradecenoate (n-C14:1)  (periplasm)
   Genes: pldA [ECED1_4506]

143. Phospholipase A1 (phosphatidylethanolamine, n-C16:0) (periplasm), EC 3.1.1.32
   H2O + Phosphatidylethanolamine (dihexadecanoyl, n-C16:0) => 2-Acyl-sn-glycero-3-phosphoethanolamine (n-C16:0) + H+ + Hexadecanoate (n-C16:0)  (periplasm)
   Genes: pldA [ECED1_4506]

144. Phospholipase A1 (phosphatidylethanolamine, n-C16:1) (periplasm)
   H2O + Phosphatidylethanolamine (dihexadec-9enoyl, n-C16:1) => 2-Acyl-sn-glycero-3-phosphoethanolamine (n-C16:1) + H+ + Hexadecenoate (n-C16:1)  (periplasm)
   Genes: pldA [ECED1_4506]

145. Phospholipase A1 (phosphatidylethanolamine, n-C18:0) (periplasm), EC 3.1.1.32
   H2O + Phosphatidylethanolamine (dioctadecanoyl, n-C18:0) => 2-Acyl-sn-glycero-3-phosphoethanolamine (n-C18:0) + H+ + Octadecanoate (n-C18:0)  (periplasm)
   Genes: pldA [ECED1_4506]

146. Phospholipase A1 (phosphatidylethanolamine, n-C18:1) (periplasm)
   H2O + Phosphatidylethanolamine (dioctadec-11-enoyl, n-C18:1) => 2-Acyl-sn-glycero-3-phosphoethanolamine (n-C18:1) + H+ + Octadecenoate (n-C18:1)  (periplasm)
   Genes: pldA [ECED1_4506]

147. Phosphatidylglycerol phosphate phosphatase (periplasm, n-C14:0), EC 3.1.3.27
   H2O + Phosphatidylglycerophosphate (didodecanoyl, n-C12:0) => Phosphatidylglycerol (didodecanoyl, n-C12:0) + Phosphate  (periplasm)
   Genes: pgpA [ECED1_0441] or pgpB [ECED1_1488]

148. Cardiolipin synthase (periplasmic, n-C12:0)
   2 Phosphatidylglycerol (didodecanoyl, n-C12:0) <=> Cardiolipin (tetradodecanoyl, n-C12:0) + Glycerol  (periplasm)
   Genes: ybhO [ECED1_0754] or cls [ECED1_1401]

149. Cardiolipin hydrolase (periplasm, n-C12:0)
   Cardiolipin (tetradodecanoyl, n-C12:0) + H2O => H+ + 1,2-didodecanoyl-sn-glycerol 3-phosphate + Phosphatidylglycerol (didodecanoyl, n-C12:0)  (periplasm)

150. Phosphatidate phosphatase (periplasmic, n-C12:0)
   H2O + 1,2-didodecanoyl-sn-glycerol 3-phosphate => 1,2-Diacyl-sn-glycerol (didodecanoyl, n-C12:0) + Phosphate  (periplasm)
   Genes: pgpB [ECED1_1488]

151. Phospholipase A1 (phosphatidate, n-C12:0) (periplasm), EC 3.1.1.32
   H2O + 1,2-didodecanoyl-sn-glycerol 3-phosphate => 2-dodecanoyl-sn-glycerol 3-phosphate + Dodecanoate (n-C12:0)  (periplasm)
   Genes: pldA [ECED1_4506]

152. Phospholipase A2 (phosphatidate, n-C12:0) (periplasm), EC 3.1.1.4
   H2O + 1,2-didodecanoyl-sn-glycerol 3-phosphate => 1-dodecanoyl-sn-glycerol 3-phosphate + Dodecanoate (n-C12:0) + H+  (periplasm)
   Genes: pldA [ECED1_4506]

153. Lysophospholipase L1 (2-acylglycerophosphotidate, n-C12:0) (periplasm), EC 3.1.1.5
   1-dodecanoyl-sn-glycerol 3-phosphate + H2O => Dodecanoate (n-C12:0) + Glycerol 3-phosphate + H+  (periplasm)
   Genes: tesA [ECED1_0521]

154. Phospholipase A1 (phosphatidylglycerol, n-C12:0) (periplasm)
   H2O + Phosphatidylglycerol (didodecanoyl, n-C12:0) => 2-Acyl-sn-glycero-3-phosphoglycerol (n-C12:0) + Dodecanoate (n-C12:0) + H+  (periplasm)
   Genes: pldA [ECED1_4506]

155. Phospholipase A2 (phosphatidylglycerol, n-C12:0) (periplasm)
   H2O + Phosphatidylglycerol (didodecanoyl, n-C12:0) => 1-Acyl-sn-glycero-3-phosphoglycerol (n-C12:0) + Dodecanoate (n-C12:0) + H+  (periplasm)
   Genes: pldA [ECED1_4506]

156. Lysophospholipase L1 (2-acylglycerophosphoglycerol, n-C12:0) (periplasm)
   1-Acyl-sn-glycero-3-phosphoglycerol (n-C12:0) + H2O => Dodecanoate (n-C12:0) + Glycerophosphoglycerol + H+  (periplasm)
   Genes: tesA [ECED1_0521]

157. Glycerophosphodiester phosphodiesterase (Glycerophosphoglycerol), EC 3.1.4.46
   Glycerophosphoglycerol + H2O => Glycerol 3-phosphate + Glycerol + H+  (periplasm)
   Genes: glpQ [ECED1_2704]

158. Cardiolipin synthase (periplasmic, n-C14:1)
   2 Phosphatidylglycerol (ditetradec-7-enoyl, n-C14:1) <=> Cardiolipin (tetratetradec-7-enoyl, n-C14:1) + Glycerol  (periplasm)
   Genes: ybhO [ECED1_0754] or cls [ECED1_1401]

159. Cardiolipin hydrolase (periplasm, n-C14:1)
   Cardiolipin (tetratetradec-7-enoyl, n-C14:1) + H2O => H+ + 1,2-ditetradec-7-enoyl-sn-glycerol 3-phosphate + Phosphatidylglycerol (ditetradec-7-enoyl, n-C14:1)  (periplasm)

160. Phosphatidate phosphatase (periplasmic, n-C14:1)
   H2O + 1,2-ditetradec-7-enoyl-sn-glycerol 3-phosphate => 1,2-Diacyl-sn-glycerol (ditetradec-7-enoyl, n-C14:1) + Phosphate  (periplasm)
   Genes: pgpB [ECED1_1488]

161. Phospholipase A1 (phosphatidate, n-C14:1) (periplasm), EC 3.1.1.32
   H2O + 1,2-ditetradec-7-enoyl-sn-glycerol 3-phosphate => 2-tetradec-7-enoyl-sn-glycerol 3-phosphate + Tetradecenoate (n-C14:1)  (periplasm)
   Genes: pldA [ECED1_4506]

162. Phospholipase A2 (phosphatidate, n-C14:1) (periplasm), EC 3.1.1.4
   H2O + 1,2-ditetradec-7-enoyl-sn-glycerol 3-phosphate => 1-tetradec-7-enoyl-sn-glycerol 3-phosphate + H+ + Tetradecenoate (n-C14:1)  (periplasm)
   Genes: pldA [ECED1_4506]

163. Lysophospholipase L1 (2-acylglycerophosphotidate, n-C14:1) (periplasm), EC 3.1.1.5
   1-tetradec-7-enoyl-sn-glycerol 3-phosphate + H2O => Glycerol 3-phosphate + H+ + Tetradecenoate (n-C14:1)  (periplasm)
   Genes: tesA [ECED1_0521]

164. Phospholipase A1 (phosphatidylglycerol, n-C14:1) (periplasm)
   H2O + Phosphatidylglycerol (ditetradec-7-enoyl, n-C14:1) => 2-Acyl-sn-glycero-3-phosphoglycerol (n-C14:1) + H+ + Tetradecenoate (n-C14:1)  (periplasm)
   Genes: pldA [ECED1_4506]

165. Phospholipase A2 (phosphatidylglycerol, n-C14:1) (periplasm)
   H2O + Phosphatidylglycerol (ditetradec-7-enoyl, n-C14:1) => 1-Acyl-sn-glycero-3-phosphoglycerol (n-C14:1) + H+ + Tetradecenoate (n-C14:1)  (periplasm)
   Genes: pldA [ECED1_4506]

166. Lysophospholipase L1 (2-acylglycerophosphoglycerol, n-C14:1) (periplasm)
   1-Acyl-sn-glycero-3-phosphoglycerol (n-C14:1) + H2O => Glycerophosphoglycerol + H+ + Tetradecenoate (n-C14:1)  (periplasm)
   Genes: tesA [ECED1_0521]

167. Cardiolipin synthase (periplasmic, n-C16:0)
   2 Phosphatidylglycerol (dihexadecanoyl, n-C16:0) <=> Cardiolipin (tetrahexadecanoyl, n-C16:0) + Glycerol  (periplasm)
   Genes: ybhO [ECED1_0754] or cls [ECED1_1401]

168. Cardiolipin hydrolase (periplasm, n-C16:0)
   Cardiolipin (tetrahexadecanoyl, n-C16:0) + H2O => H+ + 1,2-dihexadecanoyl-sn-glycerol 3-phosphate + Phosphatidylglycerol (dihexadecanoyl, n-C16:0)  (periplasm)

169. Phosphatidate phosphatase (periplasmic, n-C16:0), EC 3.1.3.4
   H2O + 1,2-dihexadecanoyl-sn-glycerol 3-phosphate => 1,2-Diacyl-sn-glycerol (dihexadecanoyl, n-C16:0) + Phosphate  (periplasm)
   Genes: pgpB [ECED1_1488]

170. Phospholipase A1 (phosphatidate, n-C16:0) (periplasm), EC 3.1.1.32
   H2O + 1,2-dihexadecanoyl-sn-glycerol 3-phosphate => 2-hexadecanoyl-sn-glycerol 3-phosphate + Hexadecanoate (n-C16:0)  (periplasm)
   Genes: pldA [ECED1_4506]

171. Phospholipase A2 (phosphatidate, n-C16:0) (periplasm), EC 3.1.1.4
   H2O + 1,2-dihexadecanoyl-sn-glycerol 3-phosphate => 1-hexadecanoyl-sn-glycerol 3-phosphate + H+ + Hexadecanoate (n-C16:0)  (periplasm)
   Genes: pldA [ECED1_4506]

172. Lysophospholipase L1 (2-acylglycerophosphotidate, n-C16:0) (periplasm), EC 3.1.1.5
   1-hexadecanoyl-sn-glycerol 3-phosphate + H2O => Glycerol 3-phosphate + H+ + Hexadecanoate (n-C16:0)  (periplasm)
   Genes: tesA [ECED1_0521]

173. Phospholipase A1 (phosphatidylglycerol, n-C16:0) (periplasm)
   H2O + Phosphatidylglycerol (dihexadecanoyl, n-C16:0) => 2-Acyl-sn-glycero-3-phosphoglycerol (n-C16:0) + H+ + Hexadecanoate (n-C16:0)  (periplasm)
   Genes: pldA [ECED1_4506]

174. Phospholipase A2 (phosphatidylglycerol, n-C16:0) (periplasm)
   H2O + Phosphatidylglycerol (dihexadecanoyl, n-C16:0) => 1-Acyl-sn-glycero-3-phosphoglycerol (n-C16:0) + H+ + Hexadecanoate (n-C16:0)  (periplasm)
   Genes: pldA [ECED1_4506]

175. Lysophospholipase L1 (2-acylglycerophosphoglycerol, n-C16:0) (periplasm)
   1-Acyl-sn-glycero-3-phosphoglycerol (n-C16:0) + H2O => Glycerophosphoglycerol + H+ + Hexadecanoate (n-C16:0)  (periplasm)
   Genes: tesA [ECED1_0521]

176. Cardiolipin synthase (periplasmic, n-C16:1)
   2 Phosphatidylglycerol (dihexadec-9-enoyl, n-C16:1) <=> Cardiolipin (tetrahexadec-9-enoyl, n-C16:1) + Glycerol  (periplasm)
   Genes: cls [ECED1_1401] or ybhO [ECED1_0754]

177. Cardiolipin hydrolase (periplasm, n-C16:1)
   Cardiolipin (tetrahexadec-9-enoyl, n-C16:1) + H2O => H+ + 1,2-dihexadec-9-enoyl-sn-glycerol 3-phosphate + Phosphatidylglycerol (dihexadec-9-enoyl, n-C16:1)  (periplasm)

178. Phosphatidate phosphatase (periplasmic, n-C16:1)
   H2O + 1,2-dihexadec-9-enoyl-sn-glycerol 3-phosphate => 1,2-Diacyl-sn-glycerol (dihexadec-9-enoyl, n-C16:1) + Phosphate  (periplasm)
   Genes: pgpB [ECED1_1488]

179. Phospholipase A1 (phosphatidate, n-C16:1) (periplasm)
   H2O + 1,2-dihexadec-9-enoyl-sn-glycerol 3-phosphate => 2-hexadec-9-enoyl-sn-glycerol 3-phosphate + Hexadecenoate (n-C16:1)  (periplasm)
   Genes: pldA [ECED1_4506]

180. Phospholipase A2 (phosphatidate, n-C16:1) (periplasm)
   H2O + 1,2-dihexadec-9-enoyl-sn-glycerol 3-phosphate => 1-hexadec-9-enoyl-sn-glycerol 3-phosphate + H+ + Hexadecenoate (n-C16:1)  (periplasm)
   Genes: pldA [ECED1_4506]

181. Lysophospholipase L1 (2-acylglycerophosphotidate, n-C16:1) (periplasm)
   1-hexadec-9-enoyl-sn-glycerol 3-phosphate + H2O => Glycerol 3-phosphate + H+ + Hexadecenoate (n-C16:1)  (periplasm)
   Genes: tesA [ECED1_0521]

182. Phospholipase A1 (phosphatidylglycerol, n-C16:1) (periplasm)
   H2O + Phosphatidylglycerol (dihexadec-9-enoyl, n-C16:1) => 2-Acyl-sn-glycero-3-phosphoglycerol (n-C16:1) + H+ + Hexadecenoate (n-C16:1)  (periplasm)
   Genes: pldA [ECED1_4506]

183. Phospholipase A2 (phosphatidylglycerol, n-C16:1) (periplasm)
   H2O + Phosphatidylglycerol (dihexadec-9-enoyl, n-C16:1) => 1-Acyl-sn-glycero-3-phosphoglycerol (n-C16:1) + H+ + Hexadecenoate (n-C16:1)  (periplasm)
   Genes: pldA [ECED1_4506]

184. Lysophospholipase L1 (2-acylglycerophosphoglycerol, n-C16:1) (periplasm)
   1-Acyl-sn-glycero-3-phosphoglycerol (n-C16:1) + H2O => Glycerophosphoglycerol + H+ + Hexadecenoate (n-C16:1)  (periplasm)
   Genes: tesA [ECED1_0521]

185. Cardiolipin synthase (periplasmic, n-C18:0)
   2 Phosphatidylglycerol (dioctadecanoyl, n-C18:0) <=> Cardiolipin (tetraoctadecanoyl, n-C18:0) + Glycerol  (periplasm)
   Genes: ybhO [ECED1_0754] or cls [ECED1_1401]

186. Cardiolipin hydrolase (periplasm, n-C18:0)
   Cardiolipin (tetraoctadecanoyl, n-C18:0) + H2O => H+ + 1,2-dioctadecanoyl-sn-glycerol 3-phosphate + Phosphatidylglycerol (dioctadecanoyl, n-C18:0)  (periplasm)

187. Phosphatidate phosphatase (periplasmic, n-C18:0)
   H2O + 1,2-dioctadecanoyl-sn-glycerol 3-phosphate => 1,2-Diacyl-sn-glycerol (dioctadecanoyl, n-C18:0) + Phosphate  (periplasm)
   Genes: pgpB [ECED1_1488]

188. Phospholipase A1 (phosphatidate, n-C18:0) (periplasm), EC 3.1.1.32
   H2O + 1,2-dioctadecanoyl-sn-glycerol 3-phosphate => 2-octadecanoyl-sn-glycerol 3-phosphate + Octadecanoate (n-C18:0)  (periplasm)
   Genes: pldA [ECED1_4506]

189. Phospholipase A2 (phosphatidate, n-C18:0) (periplasm), EC 3.1.1.4
   H2O + 1,2-dioctadecanoyl-sn-glycerol 3-phosphate => 1-octadecanoyl-sn-glycerol 3-phosphate + H+ + Octadecanoate (n-C18:0)  (periplasm)
   Genes: pldA [ECED1_4506]

190. Lysophospholipase L1 (2-acylglycerophosphotidate, n-C18:0) (periplasm), EC 3.1.1.5
   1-octadecanoyl-sn-glycerol 3-phosphate + H2O => Glycerol 3-phosphate + H+ + Octadecanoate (n-C18:0)  (periplasm)
   Genes: tesA [ECED1_0521]

191. Phospholipase A1 (phosphatidylglycerol, n-C18:0) (periplasm)
   H2O + Phosphatidylglycerol (dioctadecanoyl, n-C18:0) => 2-Acyl-sn-glycero-3-phosphoglycerol (n-C18:0) + H+ + Octadecanoate (n-C18:0)  (periplasm)
   Genes: pldA [ECED1_4506]

192. Phospholipase A2 (phosphatidylglycerol, n-C18:0) (periplasm)
   H2O + Phosphatidylglycerol (dioctadecanoyl, n-C18:0) => 1-Acyl-sn-glycero-3-phosphoglycerol (n-C18:0) + H+ + Octadecanoate (n-C18:0)  (periplasm)
   Genes: pldA [ECED1_4506]

193. Lysophospholipase L1 (2-acylglycerophosphoglycerol, n-C18:0) (periplasm)
   1-Acyl-sn-glycero-3-phosphoglycerol (n-C18:0) + H2O => Glycerophosphoglycerol + H+ + Octadecanoate (n-C18:0)  (periplasm)
   Genes: tesA [ECED1_0521]

194. Cardiolipin synthase (periplasmic, n-C18:1)
   2 Phosphatidylglycerol (dioctadec-11-enoyl, n-C18:1) <=> Cardiolipin (tetraoctadec-11-enoyl, n-C18:1) + Glycerol  (periplasm)
   Genes: ybhO [ECED1_0754] or cls [ECED1_1401]

195. Cardiolipin hydrolase (periplasm, n-C18:1)
   Cardiolipin (tetraoctadec-11-enoyl, n-C18:1) + H2O => H+ + 1,2-dioctadec-11-enoyl-sn-glycerol 3-phosphate + Phosphatidylglycerol (dioctadec-11-enoyl, n-C18:1)  (periplasm)

196. Phosphatidate phosphatase (periplasmic, n-C18:1)
   H2O + 1,2-dioctadec-11-enoyl-sn-glycerol 3-phosphate => 1,2-Diacyl-sn-glycerol (dioctadec-11-enoyl, n-C18:1) + Phosphate  (periplasm)
   Genes: pgpB [ECED1_1488]

197. Phospholipase A1 (phosphatidate, n-C18:1) (periplasm)
   H2O + 1,2-dioctadec-11-enoyl-sn-glycerol 3-phosphate => 2-octadec-11-enoyl-sn-glycerol 3-phosphate + Octadecenoate (n-C18:1)  (periplasm)
   Genes: pldA [ECED1_4506]

198. Phospholipase A2 (phosphatidate, n-C18:1) (periplasm)
   H2O + 1,2-dioctadec-11-enoyl-sn-glycerol 3-phosphate => 1-octadec-11-enoyl-sn-glycerol 3-phosphate + H+ + Octadecenoate (n-C18:1)  (periplasm)
   Genes: pldA [ECED1_4506]

199. Lysophospholipase L1 (2-acylglycerophosphotidate, n-C18:1) (periplasm)
   1-octadec-11-enoyl-sn-glycerol 3-phosphate + H2O => Glycerol 3-phosphate + H+ + Octadecenoate (n-C18:1)  (periplasm)
   Genes: tesA [ECED1_0521]

200. Phospholipase A1 (phosphatidylglycerol, n-C18:1) (periplasm)
   H2O + Phosphatidylglycerol (dioctadec-11-enoyl, n-C18:1) => 2-Acyl-sn-glycero-3-phosphoglycerol (n-C18:1) + H+ + Octadecenoate (n-C18:1)  (periplasm)
   Genes: pldA [ECED1_4506]

201. Phospholipase A2 (phosphatidylglycerol, n-C18:1) (periplasm)
   H2O + Phosphatidylglycerol (dioctadec-11-enoyl, n-C18:1) => 1-Acyl-sn-glycero-3-phosphoglycerol (n-C18:1) + H+ + Octadecenoate (n-C18:1)  (periplasm)
   Genes: pldA [ECED1_4506]

202. Lysophospholipase L1 (2-acylglycerophosphoglycerol, n-C18:1) (periplasm)
   1-Acyl-sn-glycero-3-phosphoglycerol (n-C18:1) + H2O => Glycerophosphoglycerol + H+ + Octadecenoate (n-C18:1)  (periplasm)
   Genes: tesA [ECED1_0521]

203. Cardiolipin synthase (periplasmic, n-C14:0)
   2 Phosphatidylglycerol (ditetradecanoyl, n-C14:0) <=> Cardiolipin (tetratetradecanoyl, n-C14:0) + Glycerol  (periplasm)
   Genes: cls [ECED1_1401] or ybhO [ECED1_0754]

204. Cardiolipin hydrolase (periplasm, n-C14:0)
   Cardiolipin (tetratetradecanoyl, n-C14:0) + H2O => H+ + 1,2-ditetradecanoyl-sn-glycerol 3-phosphate + Phosphatidylglycerol (ditetradecanoyl, n-C14:0)  (periplasm)

205. Phosphatidate phosphatase (periplasmic, n-C14:0)
   H2O + 1,2-ditetradecanoyl-sn-glycerol 3-phosphate => 1,2-Diacyl-sn-glycerol (ditetradecanoyl, n-C14:0) + Phosphate  (periplasm)
   Genes: pgpB [ECED1_1488]

206. Phospholipase A1 (phosphatidate, n-C14:0) (periplasm), EC 3.1.1.32
   H2O + 1,2-ditetradecanoyl-sn-glycerol 3-phosphate => 2-tetradecanoyl-sn-glycerol 3-phosphate + Tetradecanoate (n-C14:0)  (periplasm)
   Genes: pldA [ECED1_4506]

207. Phospholipase A2 (phosphatidate, n-C14:0) (periplasm), EC 3.1.1.4
   H2O + 1,2-ditetradecanoyl-sn-glycerol 3-phosphate => 1-tetradecanoyl-sn-glycerol 3-phosphate + H+ + Tetradecanoate (n-C14:0)  (periplasm)
   Genes: pldA [ECED1_4506]

208. Lysophospholipase L1 (2-acylglycerophosphotidate, n-C14:0) (periplasm), EC 3.1.1.5
   1-tetradecanoyl-sn-glycerol 3-phosphate + H2O => Glycerol 3-phosphate + H+ + Tetradecanoate (n-C14:0)  (periplasm)
   Genes: tesA [ECED1_0521]

209. Phospholipase A1 (phosphatidylglycerol, n-C14:0) (periplasm)
   H2O + Phosphatidylglycerol (ditetradecanoyl, n-C14:0) => 2-Acyl-sn-glycero-3-phosphoglycerol (n-C14:0) + H+ + Tetradecanoate (n-C14:0)  (periplasm)
   Genes: pldA [ECED1_4506]

210. Phospholipase A2 (phosphatidylglycerol, n-C14:0) (periplasm)
   H2O + Phosphatidylglycerol (ditetradecanoyl, n-C14:0) => 1-Acyl-sn-glycero-3-phosphoglycerol (n-C14:0) + H+ + Tetradecanoate (n-C14:0)  (periplasm)
   Genes: pldA [ECED1_4506]

211. Lysophospholipase L1 (2-acylglycerophosphoglycerol, n-C14:0) (periplasm)
   1-Acyl-sn-glycero-3-phosphoglycerol (n-C14:0) + H2O => Glycerophosphoglycerol + H+ + Tetradecanoate (n-C14:0)  (periplasm)
   Genes: tesA [ECED1_0521]

212. Phosphatidylglycerol phosphate phosphatase (periplasm, n-C14:0)
   H2O + Phosphatidylglycerophosphate (ditetradecanoyl, n-C14:0) => Phosphatidylglycerol (ditetradecanoyl, n-C14:0) + Phosphate  (periplasm)
   Genes: pgpA [ECED1_0441] or pgpB [ECED1_1488]

213. Phosphatidylglycerol phosphate phosphatase (periplasm, n-C14:1)
   H2O + Phosphatidylglycerophosphate (ditetradec-7-enoyl, n-C14:1) => Phosphatidylglycerol (ditetradec-7-enoyl, n-C14:1) + Phosphate  (periplasm)
   Genes: pgpA [ECED1_0441] or pgpB [ECED1_1488]

214. Lysophospholipase L2 (2-acylglycerophosphoethanolamine, n-C12:0)
   2-Acyl-sn-glycero-3-phosphoethanolamine (n-C12:0) + H2O => Dodecanoate (n-C12:0) + Sn-Glycero-3-phosphoethanolamine + H+  (cytosol)
   Genes: pldB [ECED1_4510]

215. Phosphatidylglycerol phosphate phosphatase (periplasm, n-C16:0), EC 3.1.3.27
   H2O + Phosphatidylglycerophosphate (dihexadecanoyl, n-C16:0) => Phosphatidylglycerol (dihexadecanoyl, n-C16:0) + Phosphate  (periplasm)
   Genes: pgpA [ECED1_0441] or pgpB [ECED1_1488]

216. Phosphatidylglycerol phosphate phosphatase (periplasm, n-C16:1), EC 3.1.3.27
   H2O + Phosphatidylglycerophosphate (dihexadec-9-enoyl, n-C16:1) => Phosphatidylglycerol (dihexadec-9-enoyl, n-C16:1) + Phosphate  (periplasm)
   Genes: pgpA [ECED1_0441] or pgpB [ECED1_1488]

217. Phosphatidylglycerol phosphate phosphatase (periplasm, n-C18:0), EC 3.1.3.27
   H2O + Phosphatidylglycerophosphate (dioctadecanoyl, n-C18:0) => Phosphatidylglycerol (dioctadecanoyl, n-C18:0) + Phosphate  (periplasm)
   Genes: pgpA [ECED1_0441] or pgpB [ECED1_1488]

218. Lysophospholipase L2 (2-acylglycerophosphoethanolamine, n-C14:0)
   2-Acyl-sn-glycero-3-phosphoethanolamine (n-C14:0) + H2O => Sn-Glycero-3-phosphoethanolamine + H+ + Tetradecanoate (n-C14:0)  (cytosol)
   Genes: pldB [ECED1_4510]

219. Phospholipase A2 (phosphatidylethanolamine, n-C12:0) (periplasm)
   H2O + Phosphatidylethanolamine (didodecanoyl, n-C12:0) => 1-Acyl-sn-glycero-3-phosphoethanolamine (n-C12:0) + Dodecanoate (n-C12:0) + H+  (periplasm)
   Genes: pldA [ECED1_4506]

220. Lysophospholipase L1 (2-acylglycerophosphoethanolamine, n-C12:0) (periplasm)
   1-Acyl-sn-glycero-3-phosphoethanolamine (n-C12:0) + H2O => Dodecanoate (n-C12:0) + Sn-Glycero-3-phosphoethanolamine + H+  (periplasm)
   Genes: tesA [ECED1_0521]

221. Glycerophosphodiester phosphodiesterase (Glycerophosphoethanolamine), EC 3.1.4.46, 3.1.4.2
   Sn-Glycero-3-phosphoethanolamine + H2O => Ethanolamine + Glycerol 3-phosphate + H+  (periplasm)
   Genes: glpQ [ECED1_2704]

222. Phospholipase A2 (phosphatidylethanolamine, n-C14:0) (periplasm)
   H2O + Phosphatidylethanolamine (ditetradecanoyl, n-C14:0) => 1-Acyl-sn-glycero-3-phosphoethanolamine (n-C14:0) + H+ + Tetradecanoate (n-C14:0)  (periplasm)
   Genes: pldA [ECED1_4506]

223. Lysophospholipase L1 (2-acylglycerophosphoethanolamine, n-C14:0) (periplasm)
   1-Acyl-sn-glycero-3-phosphoethanolamine (n-C14:0) + H2O => Sn-Glycero-3-phosphoethanolamine + H+ + Tetradecanoate (n-C14:0)  (periplasm)
   Genes: tesA [ECED1_0521]

224. Phospholipase A2 (phosphatidylethanolamine, n-C14:1) (periplasm)
   H2O + Phosphatidylethanolamine (ditetradec-7-enoyl, n-C14:1) => 1-Acyl-sn-glycero-3-phosphoethanolamine (n-C14:1) + H+ + Tetradecenoate (n-C14:1)  (periplasm)
   Genes: pldA [ECED1_4506]

225. Lysophospholipase L1 (2-acylglycerophosphoethanolamine, n-C14:1) (periplasm)
   1-Acyl-sn-glycero-3-phosphoethanolamine (n-C14:1) + H2O => Sn-Glycero-3-phosphoethanolamine + H+ + Tetradecenoate (n-C14:1)  (periplasm)
   Genes: tesA [ECED1_0521]

226. Phospholipase A2 (phosphatidylethanolamine, n-C16:0) (periplasm)
   H2O + Phosphatidylethanolamine (dihexadecanoyl, n-C16:0) => 1-Acyl-sn-glycero-3-phosphoethanolamine (n-C16:0) + H+ + Hexadecanoate (n-C16:0)  (periplasm)
   Genes: pldA [ECED1_4506]

227. Lysophospholipase L1 (2-acylglycerophosphoethanolamine, n-C16:0) (periplasm)
   1-Acyl-sn-glycero-3-phosphoethanolamine (n-C16:0) + H2O => Sn-Glycero-3-phosphoethanolamine + H+ + Hexadecanoate (n-C16:0)  (periplasm)
   Genes: tesA [ECED1_0521]

228. Phosphatidylglycerol phosphate phosphatase (periplasm, n-C18:1), EC 3.1.3.27
   H2O + Phosphatidylglycerophosphate (dioctadec-11-enoyl, n-C18:1) => Phosphatidylglycerol (dioctadec-11-enoyl, n-C18:1) + Phosphate  (periplasm)
   Genes: pgpA [ECED1_0441] or pgpB [ECED1_1488]

229. Phospholipase A2 (phosphatidylethanolamine, n-C16:1) (periplasm)
   H2O + Phosphatidylethanolamine (dihexadec-9enoyl, n-C16:1) => 1-Acyl-sn-glycero-3-phosphoethanolamine (n-C16:1) + H+ + Hexadecenoate (n-C16:1)  (periplasm)
   Genes: pldA [ECED1_4506]

230. Lysophospholipase L1 (2-acylglycerophosphoethanolamine, n-C16:1) (periplasm)
   1-Acyl-sn-glycero-3-phosphoethanolamine (n-C16:1) + H2O => Sn-Glycero-3-phosphoethanolamine + H+ + Hexadecenoate (n-C16:1)  (periplasm)
   Genes: tesA [ECED1_0521]

231. Phospholipase A2 (phosphatidylethanolamine, n-C18:0) (periplasm)
   H2O + Phosphatidylethanolamine (dioctadecanoyl, n-C18:0) => 1-Acyl-sn-glycero-3-phosphoethanolamine (n-C18:0) + H+ + Octadecanoate (n-C18:0)  (periplasm)
   Genes: pldA [ECED1_4506]

232. Lysophospholipase L1 (2-acylglycerophosphoethanolamine, n-C18:0) (periplasm)
   1-Acyl-sn-glycero-3-phosphoethanolamine (n-C18:0) + H2O => Sn-Glycero-3-phosphoethanolamine + H+ + Octadecanoate (n-C18:0)  (periplasm)
   Genes: tesA [ECED1_0521]

233. Lysophospholipase L2 (2-acylglycerophosphoethanolamine, n-C14:1)
   2-Acyl-sn-glycero-3-phosphoethanolamine (n-C14:1) + H2O => Sn-Glycero-3-phosphoethanolamine + H+ + Tetradecenoate (n-C14:1)  (cytosol)
   Genes: pldB [ECED1_4510]

234. Phospholipase A2 (phosphatidylethanolamine, n-C18:1) (periplasm)
   H2O + Phosphatidylethanolamine (dioctadec-11-enoyl, n-C18:1) => 1-Acyl-sn-glycero-3-phosphoethanolamine (n-C18:1) + H+ + Octadecenoate (n-C18:1)  (periplasm)
   Genes: pldA [ECED1_4506]

235. Lysophospholipase L1 (2-acylglycerophosphoethanolamine, n-C18:1) (periplasm)
   1-Acyl-sn-glycero-3-phosphoethanolamine (n-C18:1) + H2O => Sn-Glycero-3-phosphoethanolamine + H+ + Octadecenoate (n-C18:1)  (periplasm)
   Genes: tesA [ECED1_0521]

236. Lysophospholipase L2 (2-acylglycerophosphoethanolamine, n-C16:0), EC 3.1.1.5
   2-Acyl-sn-glycero-3-phosphoethanolamine (n-C16:0) + H2O => Sn-Glycero-3-phosphoethanolamine + H+ + Hexadecanoate (n-C16:0)  (cytosol)
   Genes: pldB [ECED1_4510]

237. Lysophospholipase L2 (2-acylglycerophosphoethanolamine, n-C16:1)
   2-Acyl-sn-glycero-3-phosphoethanolamine (n-C16:1) + H2O => Sn-Glycero-3-phosphoethanolamine + H+ + Hexadecenoate (n-C16:1)  (cytosol)
   Genes: pldB [ECED1_4510]

238. Lysophospholipase L2 (2-acylglycerophosphoethanolamine, n-C18:0), EC 3.1.1.5
   2-Acyl-sn-glycero-3-phosphoethanolamine (n-C18:0) + H2O => Sn-Glycero-3-phosphoethanolamine + H+ + Octadecanoate (n-C18:0)  (cytosol)
   Genes: pldB [ECED1_4510]

239. Lysophospholipase L2 (2-acylglycerophosphoethanolamine, n-C18:1)
   2-Acyl-sn-glycero-3-phosphoethanolamine (n-C18:1) + H2O => Sn-Glycero-3-phosphoethanolamine + H+ + Octadecenoate (n-C18:1)  (cytosol)
   Genes: pldB [ECED1_4510]

240. Lysophospholipase L2 (2-acylglycerophosphoglycerol, n-C12:0)
   2-Acyl-sn-glycero-3-phosphoglycerol (n-C12:0) + H2O => Dodecanoate (n-C12:0) + Glycerophosphoglycerol + H+  (cytosol)
   Genes: pldB [ECED1_4510]

241. Lysophospholipase L2 (2-acylglycerophosphoglycerol, n-C14:0)
   2-Acyl-sn-glycero-3-phosphoglycerol (n-C14:0) + H2O => Glycerophosphoglycerol + H+ + Tetradecanoate (n-C14:0)  (cytosol)
   Genes: pldB [ECED1_4510]

242. Lysophospholipase L2 (2-acylglycerophosphoglycerol, n-C14:1)
   2-Acyl-sn-glycero-3-phosphoglycerol (n-C14:1) + H2O => Glycerophosphoglycerol + H+ + Tetradecenoate (n-C14:1)  (cytosol)
   Genes: pldB [ECED1_4510]

243. Lysophospholipase L2 (2-acylglycerophosphoglycerol, n-C16:0)
   2-Acyl-sn-glycero-3-phosphoglycerol (n-C16:0) + H2O => Glycerophosphoglycerol + H+ + Hexadecanoate (n-C16:0)  (cytosol)
   Genes: pldB [ECED1_4510]

244. Lysophospholipase L2 (2-acylglycerophosphoglycerol, n-C16:1)
   2-Acyl-sn-glycero-3-phosphoglycerol (n-C16:1) + H2O => Glycerophosphoglycerol + H+ + Hexadecenoate (n-C16:1)  (cytosol)
   Genes: pldB [ECED1_4510]

245. Lysophospholipase L2 (2-acylglycerophosphoglycerol, n-C18:0)
   2-Acyl-sn-glycero-3-phosphoglycerol (n-C18:0) + H2O => Glycerophosphoglycerol + H+ + Octadecanoate (n-C18:0)  (cytosol)
   Genes: pldB [ECED1_4510]

246. Lysophospholipase L2 (2-acylglycerophosphoglycerol, n-C18:1)
   2-Acyl-sn-glycero-3-phosphoglycerol (n-C18:1) + H2O => Glycerophosphoglycerol + H+ + Octadecenoate (n-C18:1)  (cytosol)
   Genes: pldB [ECED1_4510]